FOXP2 (Homo sapiens): relations recorded in Comparative Toxicogenomics Database
Gene-to-gene relations here were derived automatically, often by joining two papers through a shared chemical. They need not mean that one gene acts on the other.

FOXP2 has its expression controlled by NOG [PMID 27188386].
FOXP2 is affected by 4,4'-sulfonyldiphenol [PMID 31601247]; Copper [PMID 20971185]; Enterolactone [PMID 19167446]; Manganese [PMID 17175027]; N-methyl-4-phenylpyridinium [PMID 24810058]; Silver [PMID 26551752]; aflatoxin B1 [PMID 27153756, 30157460]; all-trans-retinoic acid [PMID 21934132]; aristolochic acid A [PMID 33212167]; arsenite(3-) [PMID 23974009]; avobenzone [PMID 31016361]; benzo[a]pyrene [PMID 22316170, 27901495]; benzo[a]pyrene diol epoxide I [PMID 20382639]; benzo[e]pyrene [PMID 30157460]; bis(2-ethylhexyl) phthalate [PMID 31163220]; bisphenol A [PMID 31601247]; bisphenol F [PMID 31601247]; cadmium atom [PMID 35301059]; carbamazepine [PMID 25979313]; coumarin [PMID 35688186]; coumestrol [PMID 19167446]; crocin-1 [PMID 36988377]; cyclosporin A [PMID 27989131]; dorsomorphin [PMID 27188386]; folic acid [PMID 21867686].
FOXP2 is affected by formaldehyde [PMID 27664576]; fulvestrant [PMID 31601247]; hydralazine [PMID 17183730]; manganese(II) chloride [PMID 17175027]; melphalan [PMID 22363485]; methapyrilene [PMID 30157460]; methyl methanesulfonate [PMID 23649840]; nickel atom [PMID 24768652, 25583101]; phenylmercury acetate [PMID 27188386]; rotenone [PMID 29955902]; silicon dioxide [PMID 25895662]; thimerosal [PMID 27188386]; tris(2-butoxyethyl) phosphate [PMID 29024780]; valproic acid [PMID 17183730, 23179753, 24383497, 26272509, 27188386]; vorinostat [PMID 27188386].